Text mining of the figure suggests these Homo sapiens genes: G6PD, RPIA, TKT, MYC, PRPS2, ATIC, CAD, OMP, MTHFD2, IMPDH2

Caption: The role of mTOR in the pentose phosphate pathway and nucleotide synthesis. mTOR modulates the expression of the enzymes involved in the pentose phosphate pathway, purine and pyrimidine synthesis.
Paper: Targeting mTOR and Metabolism in Cancer: Lessons and Innovations. Cedric Magaway, et al. Cells. 2019 Dec;8(12):1584. PMC6952948, F6
Pathway figure: The role of mTOR in the pentose phosphate pathway and nucleotide synthesis
